Pathway figure: This figure illustrates the mechanisms by which ISL exerts its antitumor effects in hepatocellular carcinoma
Paper: Correction: Targeting digestive system cancers with isoliquiritigenin: a comprehensive review of antitumor mechanisms. Zhichun Li, et al. Front Pharmacol. 2025 Oct 22;16(NA). PMC12587428, F5
Automatic matches of the figure's words to Homo sapiens gene names (unchecked): BCL2, BAX, MTOR, STAT3, CCNB1, CDK2, CDK1, KEAP1, RAD51, NQO1

Caption: This figure illustrates the mechanisms by which ISL exerts its antitumor effects in hepatocellular carcinoma. ISL induces apoptosis in a dose -dependent manner by upregulating pro-apoptotic proteins and downregulating anti-apoptotic Bcl-2. It activates autophagy through inhibition of the PI3K/AKT/mTOR signaling pathway, which synergizes with apoptosis to suppress tumor growth. Additionally, ISL induces G2/M phase cell cycle arrest and triggers mitochondrial apoptosis by promoting ROS accumulation, which in turn activates the JNK/p38 MAPK pathways and inhibits the ERK pathway. Furthermore, ISL enhances radiosensitivity by upregulating Keap1, thereby promoting the ubiquitin-mediated degradation of Nrf2 and downregulating antioxidant gene expression
